Curated chemical-gene interactions, Comparative Toxicogenomics Database
Organism: Schmidtea mediterranea

Effects on cell and tissue processes:
- [the compound results in decreased neural tissue regeneration] which results in decreased brain morphogenesis, in Head, Brain, Ganglia (PMID 34791476)

Compound: bisphenol F (MeSH C000611646)
